Protein SPA2 (SPA2, YLL021W, UniProt P23201)

Organism: Saccharomyces cerevisiae S288C
General function: regulation of termination of mating projection growth
Specific function: Involved in pheromone-induced morphogenesis and efficient mating, perhaps as a cytoskeletal protein.

Pathways:
Stress-activated signalling pathways: cell wall stress test 1 (PW007861)

Gene Ontology:
Function: polarisome; bipolar cellular bud site selection; cellular bud neck; invasive filamentous growth; cellular bud tip; mating projection assembly; incipient cellular bud site; positive regulation of actin cytoskeleton reorganization; mating projection tip; regulation of cell shape; regulation of protein localization; pseudohyphal growth; MAP-kinase scaffold activity; cell cortex; regulation of termination of mating projection growth; budding cell apical bud growth; establishment of cell polarity; regulation of initiation of mating projection growth; actomyosin contractile ring; cell cortex of growing cell tip